methane oxidation to methanol I

Source: MetaCyc pathway diagram

Identifier: PWY-1641

Processes:
1. NAD(P)H + O2 + methane + H+ => NAD(P)+ + MeOH + H2O
   catalysed by: sMMO (MmoC, MmoX, MMOB, MmoZ, MmoY, OrfY); soluble methane monooxygenase (MmoX, MmoY, OrfY, MmoC, MmoZ, MmoB)
